Organism: Mannheimia succiniciproducens (strain KCTC 0769BP / MBEL55E)

Member: tRNA-cytidine(32) 2-sulfurtransferase, gene ttcA (MS1087), UniProt Q65TL6, EC 2.8.1.-
  cytidine(32) in tRNA + S-sulfanyl-L-cysteinyl-[cysteine desulfurase] + AH2 + ATP => 2-thiocytidine(32) in tRNA + L-cysteinyl-[cysteine desulfurase] + A + AMP + diphosphate + H(+) [RHEA:57048]
  Cofactors: Mg(2+), [4Fe-4S] cluster
  Location: Cytoplasm
  Evidence for the pathway: by sequence model

Pathway: tRNA modification in Mannheimia succiniciproducens (strain KCTC 0769BP / MBEL55E).
